Kinetic measurements of one enzymatic reaction
Methanosarcina barkeri: With other acceptors (EC 1.1.99). Source: Purification and characterization of an alcohol:N,N-dimethyl-4-nitrosoaniline oxidoreductase from the methanogen Methanosarcina barkeri DSM 804 strain Fusaro (PMID 9342243).
  - forward direction; rate law Substrate inhibition; pH 7.2; concentration(N,N-Dimethyl-4-nitrosoaniline) 3.8e-05 M, Km(Benzyl alcohol) 0.0039 M, Ki(Benzyl alcohol) 0.47 M, concentration(unknown compound) 0.001 mg/ml
Rhodococcus erythropolis: NDMA-dependent alcohol dehydrogenase (EC 1.1.99.36), P81747. Source: Nicotinoprotein (NADH-containing) alcohol dehydrogenase from Rhodococcus erythropolis DSM 1069: an efficient catalyst for coenzyme-independent oxidation of a broad spectrum of alcohols and the interconversion of alcohols and aldehydes (PMID 10784035).
  - forward direction; rate law Allosteric feedback inhibition; pH 7, 20 °C; concentration(Benzyl alcohol) 1e-06 to 0.2 M, concentration(N,N-Dimethyl-4-nitrosoaniline) 2.8e-05 M, Km(Benzyl alcohol) 1.8e-06 M, Ki(Benzyl alcohol) 8.1e-05 M, Vmax/Km(Benzyl alcohol) 4.557e+04 s^-1 g^-1, Vmax 8.167e-05 mol s^-1 g^-1

Reaction: Benzyl alcohol + N,N-Dimethyl-4-nitrosoaniline <-> Benzaldehyde + 4-(Hydroxylamino)-N,N-dimethylaniline (SABIO-RK)